IGD1 (SGD:S000001913)
GO-CAM causal activity model. Organism: Saccharomyces cerevisiae S288C.

Annotated activities:
- IGD1 has enzyme inhibitor activity [mutant phenotype: PMID 21585652]
- IGD1 acts in negative regulation of glycogen catabolic process [mutant phenotype: PMID 21585652]
Other statements:
- IGD1 (located in cytoplasm) [high throughput direct assay: PMID 14562095]